EC 1.4.9.1: methylamine dehydrogenase (amicyanin) (BRENDA) (part 2 of 3)

Jones, L.H.; Pearson, A.R.; Tang, Y.; Wilmot, C.M.; Davidson, V.L. Active site aspartate residues are critical for tryptophan tryptophylquinone biogenesis in methylamine dehydrogenase (2005), J. Biol. Chem., 280, 17392-17396.
Organisms: Paracoccus denitrificans
Substrates and products: methylamine + acceptor + H2O -> methanal + NH3 + reduced acceptor (acceptor: phenazine ethosulfate/2,6-dichlorophenolindophenol or amicyanin)
KM: 0.004 mM for methylamine (pH 8.5, 30°C, wild-type enzyme, acceptor amicyanin); 0.005 mM for methylamine (pH 7.5, 30°C, wild-type enzyme, acceptor amicyanin); 0.015 mM for methylamine (pH 7.5, 30°C, wild-type enzyme, acceptor phenazine ethosulfate/2,6-dichlorophenolindophenol); 0.021 mM for methylamine (pH 8.5, 30°C, wild-type enzyme, acceptor phenazine ethosulfate/2,6-dichlorophenolindophenol); 12.2 mM for methylamine (pH 8.5, 30°C, mutant enzyme betaD32N, acceptor amicyanin); 16.7 mM for methylamine (pH 7.5, 30°C, mutant enzyme betaD32N, acceptor phenazine ethosulfate/2,6-dichlorophenolindophenol); 19.6 mM for methylamine (pH 7.5, 30°C, mutant enzyme betaD32N, acceptor amicyanin); 22.4 mM for methylamine (pH 8.5, 30°C, mutant enzyme betaD32N, acceptor phenazine ethosulfate/2,6-dichlorophenolindophenol)
kcat: 0.14 s-1 for methylamine (pH 7.5, 30°C, mutant enzyme betaD32N, acceptor phenazine ethosulfate/2,6-dichlorophenolindophenol); 0.19 s-1 for methylamine (pH 8.5, 30°C, mutant enzyme betaD32N, acceptor phenazine ethosulfate/2,6-dichlorophenolindophenol); 0.47 s-1 for methylamine (pH 7.5, 30°C, mutant enzyme betaD32N, acceptor amicyanin); 1.2 s-1 for methylamine (pH 8.5, 30°C, mutant enzyme betaD32N, acceptor amicyanin); 18 s-1 for methylamine (pH 8.5, 30°C, wild-type enzyme, acceptor phenazine ethosulfate/2,6-dichlorophenolindophenol); 23 s-1 for methylamine (pH 7.5, 30°C, wild-type enzyme, acceptor amicyanin); 26 s-1 for methylamine (pH 8.5, 30°C, wild-type enzyme, acceptor amicyanin); 35 s-1 for methylamine (pH 7.5, 30°C, wild-type enzyme, acceptor phenazine ethosulfate/2,6-dichlorophenolindophenol)
Variants: betaD32N (preparation contains a major species with six disulfides but no oxygen incorporated into betaTrp57 and a minor species with both oxygens incorporated, which is active. 1000fold increase in KM-value for methylamine); betaD76N (mutant enzyme is completely inactive)
Names used: MADH; methylamine dehydrogenase

Sun, D.; Li, X.; Mathews, F.S.; Davidson, V.L. Site-directed mutagenesis of proline 94 to alanine in amicyanin converts a true electron transfer reaction into one that is kinetically coupled (2005), Biochemistry, 44, 7200-7206.
Organisms: Paracoccus denitrificans
Reaction and mechanism: methylamine + H2O + 2 amicyanin = formaldehyde + NH3 + 2 reduced amicyanin (reduction of Cu2+ of electron transfer protein amicyanin by enzyme is a true electron transfer reaction)

Ma, J.K.; Carrell, C.J.; Mathews, F.S.; Davidson, V.L. Site-directed mutagenesis of proline 52 to glycine in amicyanin converts a true electron transfer reaction into one that is conformationally gated (2006), Biochemistry, 45, 8284-8293.
Organisms: Paracoccus denitrificans
Reaction and mechanism: methylamine + H2O + 2 amicyanin = formaldehyde + NH3 + 2 reduced amicyanin (model of electron transfer reaction between enzyme and transfer protein amicyanin)
Crystal structure: in complex with electron transfer protein amicyanin and with amicyanin mutant P52G. Model of electron transfer reaction between enzyme and amicyanin

Wang, Y.; Li, X.; Jones, L.H.; Pearson, A.R.; Wilmot, C.M.; Davidson, V.L. MauG-dependent in vitro biosynthesis of tryptophan tryptophylquinone in methylamine dehydrogenase (2005), J. Am. Chem. Soc., 127, 8258-8259.
Organisms: Paracoccus denitrificans
Cofactors: tryptophan tryptophylquinone
Post-translational modification: MauG protein is required for correct formation of prosthetic group tryptophan tryptophylquinone from Trp57 and Trp108 of enzyme beta subunit. Inactivation of MauG results in a biosynthetic intermediate of tryptophan tryptophylquinone with monohydroxylated Trp57 leading to an enzymatically inactve enzyme. In presence of intact MauG, cross-link of Trp57 with Trp108 occurs in vitro

Ono, K.; Okajima, T.; Tani, M.; Kuroda, S.; Sun, D.; Davidson, V.L.; Tanizawa, K. Involvement of a putative [Fe-S]-cluster-binding protein in the biogenesis of quinohemoprotein amine dehydrogenase (2006), J. Biol. Chem., 281, 13672-13684.
Organisms: Paracoccus denitrificans
Post-translational modification: ORF2 protein is necessary for posttranslational processing of enzyme gamma-subunit, probably participating in the formation of the intrapeptidyl thioether cross-links. In absence of ORF2, enzyme subunits alpha and beta are transferred normally to periplasm, while subunit gamma accumulates in the cytoplasm and stains negatively for redox-cycling quinone

Pierdominici-Sottile, G.; Echave, J.; Palma, J. Molecular dynamics study of the active site of methylamine dehydrogenase (2006), J. Phys. Chem. B, 110, 11592-11599.
Organisms: Paracoccus denitrificans
Reaction and mechanism: methylamine + H2O + 2 amicyanin = formaldehyde + NH3 + 2 reduced amicyanin (in the rate-determining step, a proton is transferred from the methyl group of the substrate to residue D76. Only one of the oxygen atoms of D76 can act as an acceptor of the proton, the other interacts with T122 via a strong hydrogen bond)

Vandenberghe, I.; Kim, J.K.; Devreese, B.; Hacisalihoglu, A.; Iwabuki, H.; Okajima, T.; Kuroda, S.; Adachi, O.; Jongejan, J.A.; Duine, J.A.; Tanizawa, K.; Van Beeumen, J. The covalent structure of the small subunit from Pseudomonas putida amine dehydrogenase reveals the presence of three novel types of internal cross-linkages, all involving cysteine in a thioether bond (2001), J. Biol. Chem., 276, 42923-42931.
Organisms: Pseudomonas putida
Protein: strains ATCC 12633 and IFO 15633
Cofactors: cysteine tryptophylquinone; heme c; heme c (contains two hemes c as redox active groups)
Inhibitors (-): p-Nitrophenylhydrazine
Subunits: heterotrimer (1 * 53917 + 1 * 39234 + 1 * 8597, calculated from amino acid sequence); heterotrimer (consists of a four-domain alpha-subunit (about 60000 Da) that harbors a di-heme cytochrome c, a seven-bladed beta-propeller beta-subunit(about 40000 Da) that provides part of the active site, and a small gamma-subunit (about 9000 Da) that contains the cofactor cysteine tryptophylquinone)
Molecular weight: 8486 Da (small subunit, MALDI-TOF mass spectrometry); 8597 Da (1 * 53917 + 1 * 39234 + 1 * 8597, calculated from amino acid sequence); 39234 Da (1 * 53917 + 1 * 39234 + 1 * 8597, calculated from amino acid sequence); 53917 Da (1 * 53917 + 1 * 39234 + 1 * 8597, calculated from amino acid sequence); 101700 Da (calculated from amino acid sequence)
Crystal structure: hanging drop vapour diffusion method with 18% (w/v) polyethylene glycol 2000 monomethylether and 50 mM NiCl2
Purification: Superdex 75 gel filtration
Names used: QH-AmDH; quinohemoprotein amine dehydrogenases

Ma, J.K.; Wang, Y.; Carrell, C.J.; Mathews, F.S.; Davidson, V.L. A single methionine residue dictates the kinetic mechanism of interprotein electron transfer from methylamine dehydrogenase to amicyanin (2007), Biochemistry, 46, 11137-11146.
Organisms: Paracoccus denitrificans
Substrates and products: methylamine + amicyanin + H2O -> formaldehyde + NH3 + reduced amicyanin
Crystal structure: macroseeding using a 9-to-1 mixture of monobasic sodium (3 M) and dibasic potassium (3 M) phosphate solutions as precipitant
Names used: MADH; methylamine dehydrogenase

Li, X.; Fu, R.; Liu, A.; Davidson, V.L. Kinetic and physical evidence that the diheme enzyme MauG tightly binds to a biosynthetic precursor of methylamine dehydrogenase with incompletely formed tryptophan tryptophylquinone (2008), Biochemistry, 47, 2908-2912.
Organisms: Paracoccus denitrificans
Substrates and products: methylamine + acceptor + H2O -> formaldehyde + NH3 + reduced acceptor
Cofactors: tryptophan tryptophylquinone
Activators (+): MauG (the inactive 119 kDa heterotetrameric precursor of MADH with incompletely synthesized tryptophan tryptophylquinone can be converted to active MADH with mature tryptophan tryptophylquinone in vitro by reaction with MauG, a 42 kDa diheme enzyme)
Purification: HiLoad Superdex 200 gel filtration
Names used: MADH; methylamine dehydrogenase

Cavalieri, C.; Biermann, N.; Vlasie, M.D.; Einsle, O.; Merli, A.; Ferrari, D.; Rossi, G.L.; Ubbink, M. Structural comparison of crystal and solution states of the 138 kDa complex of methylamine dehydrogenase and amicyanin from Paracoccus versutus (2008), Biochemistry, 47, 6560-6570.
Organisms: Paracoccus versutus
Substrates and products: dithionite + amicyanin + H2O -> ? (two-electron-reduced MADH is obtained by exposing the enzyme either to a 3fold molar excess of methylamine or to 2 mM dithionite); methylamine + acceptor + H2O -> formaldehyde + NH3 + reduced acceptor; methylamine + amicyanin + H2O -> formaldehyde + reduced amicyanin + NH3 (two-electron-reduced MADH is obtained by exposing the enzyme either to a 3fold molar excess of methylamine or to 2 mM dithionite. The complex of MADH and amicyanin in solution is studied using nuclear magnetic resonance. Signals of perdeuterated, 15N-enriched amicyanin bound to MADH are observed. Chemical shift perturbation analysis indicates that the dissociation rate constant is 250/sec and that amicyanin assumes a well-defined position in the complex in solution. The most affected residues are in the interface observed in the crystal structure, whereas smaller chemical shift changes extend to deep inside the protein); phenylethylamine + acceptor + H2O -> phenylacetaldehyde + NH3 + reduced acceptor
Cofactors: heme c; tryptophan tryptophylquinone
Metals and ions: KCl (the rate of transfer of the first electron from methylamine-reduced MADH to amicyanin is increased by monovalent cations)
kcat: 0.77 s-1 for amicyanin (methylamine-reduced MADH, pH 7.5 using a Ca-HEPES puffer); 3.1 s-1 for amicyanin (dithionite-reduced MADH, pH 7.5 using a Na,K-phosphate buffer and 0.2 M KCl); 74 s-1 for amicyanin (methylamine-reduced MADH, pH 7.5 using a Na,K-phosphate buffer and 0.2 M KCl)
Subunits: heterotetramer (2 * 43300 + 2 * 14200, X-ray crystallography); heterotetramer (crystal structure, enzyme shows a alpha2beta2 structure, consisting of two heavy chains and two light chains, alpha subunit: 43300 Da, beta subunit: 14200 Da)
Molecular weight: 14200 Da (SDS-PAGE, beta subunit); 43300 Da (SDS-PAGE, alpha subunit); 138000 Da (complex of methylamine dehydrogenase and amicyanin, gel filtration)
pH optimum: 7.5 (assay at)
Crystal structure: MADH-amicyanin binary complex, hanging drop vapour diffusion method, in 28-29.5% PEG8000, 0.2 M Li2SO4, and 0.1 M phosphate (pH 6.5); the crystal structure of the complex of MADH and amicyanin is determined to 2.5 A using the hanging-drop method. Enzyme is a heterotetramer consisting of two heavy chains and two light chains. The heavy chain of MADH folds into a characteristic, seven-blade beta-propeller domain and contains an N-terminal extension (residues 1-80) that wraps around the neighboring light chain, fixing it to the tetrameric enzyme. The light subunit consists mainly of loop regions with only four beta-strands, stabilized by a total of six disulfide bridges, containing the active site of the enzyme, a tryptophan tryptophylquinone moiety formed by Trp57 covalently linked to Trp108
Cloning: expressed in Escherichia coli; expressed in Escherichia coli BL21 cells
Purification: DEAE column chromatography; using a DEAE column
Names used: MADH; methylamine dehydrogenase

Pierdominici-Sottile, G.; Marti, M.A.; Palma, J. The role of residue Thr122 of methylamine dehydrogenase on the proton transfer from the iminoquinone intermediate to residue Asp76 (2008), Chem. Phys. Lett., 456, 243-246.
Organisms: Paracoccus denitrificans
Variants: T122A (the presence of Thr122 has a deleterious effect on the proton transfer step that is proposed to determine the rate of the reaction, the substitution of Thr122 by Ala does not significantly modify the preference of the proton by atom OD2 of Asp76)
Names used: MADH; methylamine dehydrogenase

Ranaghan, K.E.; Masgrau, L.; Scrutton, N.S.; Sutcliffe, M.J.; Mulholland, A.J. Analysis of classical and quantum paths for deprotonation of methylamine by methylamine dehydrogenase (2007), ChemPhysChem, 8, 1816-1835.
Organisms: Paracoccus denitrificans
Substrates and products: methylamine + acceptor + H2O -> formaldehyde + NH3 + reduced acceptor; tryptamine + acceptor + H2O -> ?
Cofactors: tryptophan tryptophylquinone
Names used: MADH; methylamine dehydrogenase

Arias, S.; Olivera, E.R.; Arcos, M.; Naharro, G.; Luengo, J.M. Genetic analyses and molecular characterization of the pathways involved in the conversion of 2-phenylethylamine and 2-phenylethanol into phenylacetic acid in Pseudomonas putida U (2008), Environ. Microbiol., 10, 413-432.
Organisms: Pseudomonas putida
Natural substrates and products: 2-phenylethylamine + 2 H2O + 2 acceptor -> 2-phenylacetic acid + NH3 + 2 reduced acceptor (primary amine); an essential enzyme for the aerobic degradation of many primary amines even though they have quite different chemical structures (aromatic or aliphatic); when different QHNDH mutants (peaA, peaC and peaD) are transformed with a genetic construction containing the peaABCD cluster, all the recombinant strains efficiently catabolized 2-phenylethylamine as well as other primary amines like propyl-, butyl- and pentylamine.
Cofactors: cysteine tryptophylquinone (This enzyme contains an unusual redox cofactor (CTQ) and two hemes acting as redox active groups)
Metals and ions: Fe (enzyme contains two heme groups)
Source tissue: cell culture
Subunits: heterotrimer (determinated by in silico-experiments, beta-subunit with 349 aa, gamma-subunit with 79 aa and an alpha-subunit with 494 aa); protein PeaB, although not interacting with the active QHNDH along the catalytic reaction, is needed for the correct functionality of this enzyme and for the post-translational modification of the gamma-subunit before its translocation to the periplasmic space.
Molecular weight: 8579 Da (calculated gamma-subunit); 39360 Da (calculated for beta-subunit, containing a 26 aa sequence which seems to correspond to a signal peptide that might be also involved in the correct translocation from the bacterial cytoplasm to the periplasmic space.); 54230 Da (calculated for alpha-subunit, existence in this protein of two consensus sequences (CXXCH) identifying as binding pockets for the two haem groups)
Cloning: Expression in Escherichia coli, the production of knock out-mutants unable to catabolize 2-phenylethylamine is carried out by mutagenesis.
Names used: amine dehydrogenase; QH-AmDH; QHNDH; quinohaemoprotein amine dehydrogenase

Pearson, A.R.; Pahl, R.; Kovaleva, E.G.; Davidson, V.L.; Wilmot, C.M. Tracking X-ray-derived redox changes in crystals of a methylamine dehydrogenase/amicyanin complex using single-crystal UV/Vis microspectrophotometry (2007), J. Synchrotron Radiat., 14, 92-98.
Organisms: Paracoccus denitrificans
Substrates and products: methylamine + amicyanin + H2O -> formaldehyde + NH3 + reduced amicyanin
Cofactors: tryptophan tryptophylquinone
Crystal structure: as MADH/amicyanin binary complex
Names used: MADH; methylamine dehydrogenase

Fujieda, N.; Mori, M.; Ikeda, T.; Kano, K. The silent form of quinohemoprotein amine dehydrogenase from Paracoccus denitrificans (2009), Biosci. Biotechnol. Biochem., 73, 524-529.
Organisms: Paracoccus denitrificans
Substrates and products: benzylamine + H2O + ferricyanide -> benzaldehyde + NH3 + reduced ferricyanide; n-butylamine + H2O + ferricyanide -> butanal + NH3 + reduced ferricyanide
Activators (+): benzylamine (activates sQH-AmDH); Dithionite (rapidly activates sQH-AmDH, activation process involves a reduction process); dithiothreitol (rapidly activates sQH-AmDH, activation process involves a reduction process); n-butylamine (activates sQH-AmDH)
Specific activity: heme 2 does not show any enzymatic activity for amine oxidation. Heme 2 is slowly activated in 10-30 h during incubation with n-butylamine. Enzyme is faster activated with benzylamine; sQH-AmDH is not electrochemically activated by direct electrolytic reduction with a column electrode at -0.5 V, but it is electrochemically activated by mediated electrolytic reduction with a column electrode
Subunits: heterotrimer (gel filtration, mass spectroscopy and UV-VIS spectroscopy: the gamma subunit of sQH-AmDH shows a sharp peak at 390 nm in UV-VIS spectrum clearly distinguishable from that of QH-AmDH. Electrospray ionization mass spectrometric analysis shows that the molecular mass of the gamma subunit of sQH-AmDH is larger than that of QH-AmDH by 15.6. The data suggest that the cysteine tryptophylquinone-like moiety (catalytic center) of the gamma subunit of sQH-AmDH is an oxime)
Molecular weight: 36500 Da (SDS-PAGE, heme 2 shows two bands); 59500 Da (SDS-PAGE, heme 2 shows two bands)
pH optimum: 7.5 (assay at)
Temperature optimum: 30 °C (assay at)
Purification: ion-exchange chromatography with DEAE-Toyopearl resin
Names used: Heme 2 (inactive form of QH-AmDH); quinohemoprotein amine dehydrogenase; sQH-AmDH (silent form of QH-AmDH)

Hilbrig, F.; Jerome, V.; Salzig, M.; Freitag, R. Strategy for the isolation of native dehydrogenases with potential for biosensor development from the organism Hyphomicrobium zavarzinii ZV580 (2009), J. Chromatogr. A, 1216, 3518-3525.
Organisms: Hyphomicrobium zavarzinii, Hyphomicrobium zavarzinii ZV580
Protein: ZV580 [Hyphomicrobium zavarzinii, Hyphomicrobium zavarzinii ZV580]
Substrates and products: methylamine + acceptor + H2O -> formaldehyde + NH3 + reduced acceptor [Hyphomicrobium zavarzinii, Hyphomicrobium zavarzinii ZV580]
Subunits: dimer (anion-exchange chromatography and SDS-PAGE, 12000 Da and 42000 Da subunits) [Hyphomicrobium zavarzinii]
Molecular weight: 12000 Da (two bands appear in an SDS-PAGE: 12 kDa and 42 kDa) [Hyphomicrobium zavarzinii]; 42000 Da (two bands appear in an SDS-PAGE: 12 kDa and 42 kDa) [Hyphomicrobium zavarzinii]
pH optimum: 8 (assay at) [Hyphomicrobium zavarzinii]
Temperature optimum: 30 °C (assay at) [Hyphomicrobium zavarzinii]
Purification: enzyme is isolated to near purity by a sequence of hydroxyapatite and anion exchange chromatography [Hyphomicrobium zavarzinii]
Names used: methylamine dehydrogenase [Hyphomicrobium zavarzinii]

Shin, S.; Abu Tarboush, N.; Davidson, V.L. Long-range electron transfer reactions between hemes of MauG and different forms of tryptophan tryptophylquinone of methylamine dehydrogenase (2010), Biochemistry, 49, 5810-5816.
Organisms: Paracoccus denitrificans
Cofactors: tryptophan tryptophylquinone (a two-electron redox cofactor, each beta subunit of the heterotetrameric enzyme NADH possesses a tryptophan tryptophylquinone, TTQ, protein-derived cofactor. TTQ is formed by post-translational modification of two tryptophan residues of the preMADH polypeptide chain through the diheme enzyme MauG. This six-electron oxidation of preMADH requires long-range electron transfer as the structure of the MauG-preMADH complex reveals that the shortest distance between the modified residues of preMADH and the nearest heme of MauG is 14.0 A, overview)
Function: steady-state MauG-depedent TTQ biosynthesis using quinol MADH as a substrate and single-turnover kinetics of the reaction of bis-Fe(IV) MauG with quinol MADH, overview
Post-translational modification: proteolytic modification (the diheme enzymeMauG catalyzes the post-translational modification of a precursor protein of methylamine dehydrogenase, preMADH, to complete the biosynthesis of its protein-derived tryptophan tryptophylquinone, TTQ, cofactor. This six-electron oxidation of preMADH requires long-range electron transfer as the structure of the MauG-preMADH complex reveals that the shortest distance between the modified residues of preMADH and the nearest heme of MauG is 14.0 A. Steady-state kinetic and single turnover kinetic studies of MauG-dependent oxidation of quinol MADH at pH 7.5, 25°C, overview)
Subunits: heterotetramer (alpha2beta2 protein, with each beta subunit possessing a tryptophan tryptophylquinone, TTQ, protein-derived cofactor)
Molecular weight: 119000 Da
Names used: MADH; methylamine dehydrogenase

Jensen, L.M.; Sanishvili, R.; Davidson, V.L.; Wilmot, C.M. In crystallo posttranslational modification within a MauG/pre-methylamine dehydrogenase complex (2010), Science, 327, 1392-1394.
Organisms: Paracoccus denitrificans
Cofactors: tryptophan tryptophylquinone
Function: MauG is a diheme enzyme responsible for the posttranslational modification of two tryptophan residues in pre-MADH to form the tryptophan tryptophylquinone, TTQ, cofactor of methylamine dehydrogenase. MauG catalyzes a six electron oxidation to complete TTQ biosynthesis. Oxidizing equivalents may be provided by three mol of either O2, plus an electron donor, or H2O2
Post-translational modification: proteolytic modification (MauG is a diheme enzyme responsible for the posttranslational modification of two tryptophan residues in pre-MADH to form the tryptophan tryptophylquinone, TTQ, cofactor of methylamine dehydrogenase. MauG converts pre-MADH, containing monohydroxylated betaTrp57, to fully functional MADH by catalyzing the insertion of a second oxygen atom into the indole ring and covalently linking betaTrp57 to betaTrp108. MauG catalyzes a sixelectron oxidation to complete TTQ biosynthesis. Oxidizing equivalents may be provided by three mol of either O2, plus an electron donor, or H2O2. The overall reaction can be viewed as three two-electron oxidations to catalyze (i) insertion of an OH group at C6 of bTrp57, (ii) formation of the crosslink between bTrp57 and bTrp108, and (iii) oxidation of the quinol to the quinone, detailed overview)
Molecular weight: 119000 Da (pre-MADH)
Crystal structure: preMADH complexed with MauG, X-ray diffraction structure determination and analysis at 2.1 A resolution
Cloning: PreMADH can be generated by expression of recombinant MADH in the background of a mauG deletion
Names used: MADH; methylamine dehydrogenase

Choi, M.; Sukumar, N.; Mathews, F.S.; Liu, A.; Davidson, V.L. Proline 96 of the copper ligand loop of amicyanin regulates electron transfer from methylamine dehydrogenase by positioning other residues at the protein-protein interface (2011), Biochemistry, 50, 1265-1273.
Organisms: Paracoccus denitrificans
Substrates and products: methylamine + H2O + amicyanin -> formaldehyde + ammonia + reduced amicyanin (P96A and P96G mutations in amycyanin do not affect the spectroscopic or redox properties of amicyanin but increase the Kd value for complex formation with MADH and alter the kinetic mechanism for the interprotein elcetron transfer reaction. The crystal structure of P96G amicyanin is very similar to that of native amicyanin, but in addition to the change in Pro96, the side chains of residues Phe97 and Arg99, which make contacts with MADH that are important for stabilizing the amicyanin-MADH complex, are oriented differently)

Meschi, F.; Wiertz, F.; Klauss, L.; Cavalieri, C.; Blok, A.; Ludwig, B.; Heering, H.A.; Merli, A.; Rossi, G.L.; Ubbink, M. Amicyanin transfers electrons from methylamine dehydrogenase to cytochrome c-551i via a ping-pong mechanism, not a ternary complex (2010), J. Am. Chem. Soc., 132, 14537-14545.
Organisms: Paracoccus denitrificans
Substrates and products: methylamine + H2O + amicyanin -> formaldehyde + ammonia + reduced amicyanin (electron transfer from MADH to cytochrome c-551i does not involve a ternary complex but occurs via a ping-pong mechanism in which amicyanin uses the same interface for the reactions with MADH and cytochrome c-551i. Amicyanin binds tightly to MADH with an interface that matches the one observed in the crystal structure and that mostly overlaps with the binding site for cytochrome c-551i. Amicyanin can react rapidly with cytochrome c-551i, but association of amicyanin with MADH inhibits this reaction)

Meschi, F.; Wiertz, F.; Klauss, L.; Blok, A.; Ludwig, B.; Merli, A.; Heering, H.A.; Rossi, G.L.; Ubbink, M. Efficient electron transfer in a protein network lacking specific interactions (2011), J. Am. Chem. Soc., 133, 16861-16867.
Organisms: Paracoccus denitrificans
Natural substrates and products: amicyanin ami catalyzes the electron transfer from MADH to the terminal oxidase, without the need for any c-type cytochrome. In the absence of either MADH or cytochrome aa3, amicanin is not capable of oxygen reduction on the same time scale. The oxygen consumption depends nearly linearly on the amicyanin concentration up to at least 100 microM. Experiments demonstrate a remarkable number of possibilities for the electron transfer. The interactions appear to be governed exclusively by the electrostatic nature of each of the proteins. Paracoccus denitrificans provides a pool of cytochromes for efficient electron transfer via weak, ill-defined interactions
Names used: MADH

Sukumar, N.; Choi, M.; Davidson, V.L. Replacement of the axial copper ligand methionine with lysine in amicyanin converts it to a zinc-binding protein that no longer binds copper (2011), J. Inorg. Biochem., 105, 1638-1644.
Organisms: Paracoccus denitrificans
Inhibitors (-): amicyanin mutant M98K (mutant acts as a competitive inhibitor in the reaction of native amicyanin with methylamine dehydrogenase indicating that the M98K mutation has not affected the affinity for its natural electron donor. The crystal structure of M98K amicyanin reveals an overall structure very similar to native amicyanin but the type I binding site is occupied by zinc instead of copper)

de la Lande, A.; Babcock, N.S.; Rezac, J.; Sanders, B.C.; Salahub, D.R. Surface residues dynamically organize water bridges to enhance electron transfer between proteins (2010), Proc. Natl. Acad. Sci. USA, 107, 11799-11804.
Organisms: Paracoccus denitrificans
Crystal structure: molecular dynamics simulations of the complex of redox proteins methylamine dehydrogenase and amicyanin to generate configurations over a duration of 40 ns in conjunction with an electron trnasfer pathway analysis. In the wild-type complex, the most frequently occurring molecular configurations afford superior electronic coupling due to the consistent presence of a water molecule hydrogen-bonded between the donor and acceptor sites. The water bridge function of nearby solvent-organizing residues by limiting the exchange of water molecules between the sterically constrained electron transfer region and the more turbulent surrounding bulk. When the water bridge is affected by a mutation, bulk solvent molecules disrupt it, resulting in reduced electronic coupling

Yukl, E.T.; Jensen, L.M.; Davidson, V.L.; Wilmot, C.M. Structures of MauG in complex with quinol and quinone MADH (2013), Acta Crystallogr. Sect. F, 69, 738-743.
Organisms: Paracoccus denitrificans
Protein: mauG (Q51658)
Natural substrates and products: methylamine + H2O + amicyanin -> formaldehyde + NH3 + reduced amicyanin
Cofactors: tryptophan tryptophylquinone
Crystal structure: MauG-pre-enzyme complex, hanging drop vapor diffusion method, using 0.1 M sodium acetate, 0.1 M MES pH 6.4, 22-26% PEG 8000
Purification: nickel-affinity column chromatography
Names used: MADH

Yukl, E.T.; Goblirsch, B.R.; Davidson, V.L.; Wilmot, C.M. Crystal structures of CO and NO adducts of MauG in complex with pre-methylamine dehydrogenase: implications for the mechanism of dioxygen activation (2011), Biochemistry, 50, 2931-2938.
Organisms: Paracoccus denitrificans
Protein: mauG (Q51658)
Cofactors: tryptophan tryptophylquinone
Crystal structure: MauG in complex with pre-methylamine dehydrogenase, hanging drop vapor diffusion method, using 23-25% (w/v) PEG 8000, 0.1 M sodium acetate, 0.1 M MES pH 6.4, at 20°C
Names used: MADH

Choi, M.; Shin, S.; Davidson, V.L. Characterization of electron tunneling and hole hopping reactions between different forms of MauG and methylamine dehydrogenase within a natural protein complex (2012), Biochemistry, 51, 6942-6949.
Organisms: Paracoccus denitrificans
Cofactors: tryptophan tryptophylquinone (MauG is a diheme enzyme that catalyzes the final steps in the biosynthesis of the cofactor tryptophan tryptophylquinone in the enzyme)
Cloning: expressed in Rhodobacter sphaeroides
Names used: MADH

Abu Tarboush, N.; Jensen, L.M.; Wilmot, C.M.; Davidson, V.L. A Trp199Glu MauG variant reveals a role for Trp199 interactions with pre-methylamine dehydrogenase during tryptophan tryptophylquinone biosynthesis (2013), FEBS Lett., 587, 1736-1741.
Organisms: Paracoccus denitrificans
Protein: Pden_4733 (A1BBA0), Pden_4730 (A1BB97) (light and heavy chain)
Cofactors: tryptophan tryptophylquinone
Post-translational modification: MauG catalyzes posttranslational modifications of methylamine dehydrogenase precursor to complete the biosynthesis of its protein-derived tryptophan tryptophylquinone cofactor
Cloning: expressed in Rhodobacter sphaeroides
Names used: MADH

Shin, S.; Davidson, V.L. MauG, a diheme enzyme that catalyzes tryptophan tryptophylquinone biosynthesis by remote catalysis (2014), Arch. Biochem. Biophys., 544, 112-118 .
Organisms: Paracoccus denitrificans
Protein: mauA (P22619), mauB (P29894) (alpha and beta subunits encoded by genes mauA and mauB)
Natural substrates and products: methylamine + H2O + 2 amicyanin -> formaldehyde + NH3 + 2 reduced amicyanin
Cofactors: tryptophan tryptophylquinone (TTQ, the catalytic cofactor of enzyme MADH. It is not an exogenous cofactor but is instead derived from posttranslational modifications of the beta subunits of MADH as evidenced from the crystal structure of MADH. Kinetic mechanism of MauG-dependent TTQ biosynthesis, overview)
Activators (+): amicyanin; MauG (pre-enzyme MADH and its activator MauG perform a distinct form of enzyme catalysis that requires multi-step hole hopping-mediated long range electron transfer, mechanism, overview. The distance between the modified residues of preMADH and the nearest heme iron of MauG is 19 A, which is still a relatively long distance for biological electron transfer. MauG behaves more like a b-type heme enzyme than a c-type heme enzyme. Residue Trp93 and the bound Ca2+ are also components of the diheme cofactor. Ca2+ is positioned in the vicinity of the two hemes and is connected to each heme via H-bonding networks that include bound waters. Ca2+-depleted MauG shows no TTQ biosynthesis activity and exhibits altered absorbance, EPR and resonance Raman spectral properties. Re-addition of Ca2+ fully restores activity and the native spectral properties. Residue Pro107 is critical in maintaining the properstructure of the distal heme pocket of the high-spin heme of MauG to allow oxygen to bind. Trp199 of MauG, which resides at the MauG-preMADH interface, is positioned midway between the residues on preMADH that are modified and the nearest heme. Kinetic mechanism of MauG-dependent TTQ biosynthesis, overview); the gene which encodes MauG is located in the methylamine utilization (mau) gene cluster of several gram negative bacteria. The mau cluster contains the two structural genes for MADH as well as accessory proteins that are required for MADH biogenesis
Function: physiological function (MADH catalyzes the oxidative deamination of methylamine to formaldehyde and ammonia, a reaction which allows the host bacterium to use methylamine as a sole source of carbon, nitrogen and energy. MADH donates the electrons which it extracts from methylamine to the mauC gene product, a type 1 copper protein named amicyanin, which in turn transfers electrons to cytochrome c-551i. The catalytic cofactor of MADH is tryptophan tryptophyquinone, TTQ)
Subunits: heterotetramer (alpha2beta2); MADH is a heterotetramer consisting of two alpha subunits and two beta subunits which are encoded by mauB and mauA, respectively
Cloning: MADH is a heterotetramer consisting of two alpha subunits and two beta subunits which are encoded by mauB and mauA, respectively